Ortholog: Herpesviridae envelope glycoprotein K
KEGG ortholog K26027
Symbol: gK, UL53

## Pathways
Virion - Herpesvirus (map03266)

## Functional classification
KEGG Orthology (KO) > Brite Hierarchies > Viral protein families > Viral proteins
Viral proteins > dsDNA viruses > Human herpes simplex virus 1/2

## References
Melancon JM et al. Herpes simplex virus type 1 gK is required for gB-mediated virus-induced cell fusion, while neither gB and gK nor gB and UL20p function redundantly in virion de-envelopment. J Virol 79:299-313 (2005) doi:10.1128/JVI.79.1.299-313.2005
